3alpha,7alpha-Dihydroxy-5beta-cholest-24-enoyl-CoA (cpd03230) in ModelSEED biochemistry

formula C48H74N7O19P3S, charge -4, mass 1178.0; SMILES C/C(=C\CC[C@@H](C)[C@H]1CC[C@H]2[C@@H]3[C@H](O)C[C@@H]4C[C@H](O)CC[C@]4(C)[C@H]3CC[C@]12C)C(=O)SCCNC(=O)CCNC(=O)[C@H](O)C(C)(C)COP(=O)([O-])OP(=O)([O-])OC[C@H]1O[C@@H](n2cnc3c(N)ncnc32)[C@H](O)[C@@H]1OP(=O)([O-])[O-]; InChIKey SEBZZAWTQNNGPK-RDYMGNODSA-J

KEGG C05447; BiGG dhcholoylcoa

Formed in:
- A + (25S)-3alpha,7alpha-Dihydroxy-5beta-cholestanoyl-CoA <=> 3alpha,7alpha-Dihydroxy-5beta-cholest-24-enoyl-CoA + AH2 (rxn14015, EC 1.17.99.3)
Consumed in:
- FADH2 + 3alpha,7alpha-Dihydroxy-5beta-cholest-24-enoyl-CoA => FAD + 3alpha,7alpha-Dihydroxy-5beta-cholestanoyl-CoA (rxn03129, EC 1.3.99.-)
- H2O + 3alpha,7alpha-Dihydroxy-5beta-cholest-24-enoyl-CoA <=> 3alpha,7alpha,24-Trihydroxy-5beta-cholestanoyl-CoA (rxn03286, EC 4.2.1.107)